Autophagic process and some of its major regulators
Targeting autophagy in breast cancer. Paola Maycotte, et al. World J Clin Oncol. 2014 Aug 10;5(3):224-240. PMC4127596, F1

The autophagic process and some of its major regulators. The phosphatidylinositol 3-kinase (PI3K) pathway is triggered by the binding of insulin or growth factors to the insulin receptor, activating PI3K. Activated PI3K converts PIP2 to PIP3 which then recruits PDK1 and Akt to the plasma membrane. Activated Akt then phosphorylates and inactivates TSC 1/2, leading to the activation of Rheb and mammalian target of rapamycin complex 1 (mTORC1). Under nutrient-rich conditions, mTORC1 suppresses autophagy by phosphorylating and inhibiting the ULK1 complex. Under starvation conditions or rapamycin treatment, mTOR dissociates from the ULK1 complex and autophagy gets activated. ULK1 is also directly phosphorylated and activated by the AMP-activated protein kinase (AMPK) in response to energy restriction. The autophagic process involves the degradation of cytosolic proteins and organelles in the lysosomes via autophagosomal delivery. Two complexes regulate the formation of the phagophore, the ULK1 complex and the beclin 1-VPS34 (class III PI3K) complex. The elongation of the autophagosomal membrane is mediated by two ubiquitin-like protein conjugation systems: ATG12-ATG5 and ATG8/LC3. LC3 can additionally recruit adaptor proteins such as p62 to autophagosomes mediating selective autophagy of cellular structures, protein aggregates and microorganisms. LC3II (LC3 bound to phosphatidylethanolamine) is recruited to both the inner and outer autophagosomal membrane. Autophagosomes fuse with lysosomes to form autolysosomes where they are degraded together with their luminal content. Pharmacological modulators of autophagy are labeled according to their effect on autophagy. Red: Inhibits autophagy; Green: Induces autophagy.

Text mining of the figure suggests these Homo sapiens genes: PDK1, IRS1, TSC2, TSC1, RHEB, ULK1, ATG12, ATG5
